Regulon: H16_A0963 regulon
Species: Ralstonia eutropha H16
Database: RegPrecise 3
Regulator family: GntR/MocR
Regulator locus tag: H16_A0963
Regulog: H16_A0963 - Ralstonia
Regulator type: Transcription factor
Size: 1 genes in 1 operons
Method: comparative genomics reconstruction; positions are relative to the first gene's start codon

Regulated operons:
Operon PF02627
  Site: ATTGGTCTA-(15)-ATTGGCAGT-(4)-GGGGCCAAT at -84 (score 12.6)
  PF02627 (H16_A0964): 4-carboxymuconolactone decarboxylase domain/alkylhydroperoxidase AhpD family core domain protein
